Automatic matches of the figure's words to Homo sapiens gene names (unchecked): ATF4, TRIB3, XBP1, BAX, ATF6
Automatic matches of the figure's words to Mus musculus gene names (unchecked): Atf4, Trib3, Xbp1, Bax, Atf6

Caption: The role of three arms of UPR in inducing apoptosis and the neuroprotective effects of particular inhibitors (shown in yellow box). (A) The PERK pathway: interaction of substrate binding domain of BiP with misfolded or aggregated proteins leads to BiP dissociation, dimerization, and autophosphorylation of PERK, which further causes eIF2α phosphorylation. Phosphorylated eIF2α induces cell death by transcription of apoptotic factors by means of ATF4 transcription factor as well as inhibition of protein synthesis. (B) The IRE1 pathway: after dissociation of BiP from IRE1 receptor by misfolded or aggregated proteins in the ER lumen, IRE1 undergoes oligomerization and autophosphorylation. This results in mRNA degradation termed “regulated IRE1alpha-dependent decay” (RIDD) and inducing apoptotic factors by initiating JNK/MAPK cascade. To mitigate ER stress, the IRE1 pathway also leads to XBP1 mRNA splicing to transcript ER chaperones to improve ER machinery. (C) The ATF6 pathway: translocation of ATF6 to the Golgi apparatus as a result of BiP dissociation, and the proteolysis of ATF6 in Golgi brings out an activated ATF6 transcription factor to transcript ER chaperones and XBP1 for ER machinery.
Paper: The neuroprotective effects of targeting key factors of neuronal cell death in neurodegenerative diseases: The role of ER stress, oxidative stress, and neuroinflammation. Mohammad Sobhan Karvandi, et al. Front Cell Neurosci. 2023;17:1105247. PMC10025411, F1
Pathway figure: Neuroprotective effects of targeting key factors of neuronal cell death in neurodegenerative diseases: The role of ER stress, oxidative stress, and neuroinflammation
